Organism: Ralstonia nicotianae (strain ATCC BAA-1114 / GMI1000) (Ralstonia solanacearum)

Sub-pathway: UMP from uracil
Step 1 of 1: Uracil phosphoribosyltransferase, gene upp (RSc2188), UniProt Q8XXC7, EC 2.4.2.9
  UMP + diphosphate = 5-phospho-alpha-D-ribose 1-diphosphate + uracil [RHEA:13017]
  Cofactors: Mg(2+)
  Regulation: Allosterically activated by GTP.
  Function: Catalyzes the conversion of uracil and 5-phospho-alpha-D-ribose 1-diphosphate (PRPP) to UMP and diphosphate.
  Evidence for the pathway: by sequence model

Pathway: UMP biosynthesis via salvage pathway (pyrimidine metabolism) in Ralstonia nicotianae (strain ATCC BAA-1114 / GMI1000) (Ralstonia solanacearum).
